MNXR156073: Enoyl-CoA hydratase (18:5(2E,6Z,9Z,12Z,15Z))

Reaction: 3-hydroxy-(6Z,9Z,12Z,15Z)-octadecatetraenoyl-CoA (MNXM1091815) = (2E,6Z,9Z,12Z,15Z)-octadecapentaenoyl-CoA (MNXM1093485) + H2O (WATER)
Not balanced or not checked.
Compounds:
- 3-hydroxy-(6Z,9Z,12Z,15Z)-octadecatetraenoyl-CoA (MNXM1091815; biggM:3hod691215coa)
- (2E,6Z,9Z,12Z,15Z)-octadecapentaenoyl-CoA (MNXM1093485; biggM:od2691215coa)
- H2O (WATER; mnx:WATER), H2O, charge 0, SMILES [H]O[H]

The same reaction in each source database:
- BiGG ECH185_2E6Z9Z12Z15Z_x (Enoyl-CoA hydratase (18:5(2E,6Z,9Z,12Z,15Z))): 3-hydroxy-(6Z,9Z,12Z,15Z)-octadecatetraenoyl-CoA = H2O H2O + (2E,6Z,9Z,12Z,15Z)-octadecapentaenoyl-CoA
